# 1'-Acetoxyeugenol acetate
KEGG compound C10427

Properties:
Formula: C14H16O5
Exact mass: 264.0998
Mol weight: 264.27

Cross-references:
CAS: 53890-24-7
PubChem: 12612
ChEBI: 470
KNApSAcK: C00002712
NIKKAJI: J788.347A
